Ethinyl Estradiol
Oryzias melastigma, Comparative Toxicogenomics Database, MeSH D004997

Ethinyl Estradiol results in increased expression of mRNA:
- 1-SF (PMID 18048097)
